Ortholog: myosin-binding protein C, fast-type
KEGG ortholog K12558
Symbol: MYBPC2

Pathways:
- Cytoskeleton in muscle cells (map04820)

Functional classification:
- KEGG Orthology (KO) > Brite Hierarchies > Protein families: signaling and cellular processes > Cytoskeleton proteins
- Cytoskeleton proteins > Eukaryotic cytoskeleton proteins > Actin filaments / Microfilaments > Actin-binding proteins > Cross-linking proteins

Genes in model organisms:
- Homo sapiens (human): MYBPC2
- Mus musculus (house mouse): Mybpc2
- Rattus norvegicus (rat): Mybpc2
- Danio rerio (zebrafish): mybpc2b, mybpc2a

References:
- Weber FE et al. Complete sequence of human fast-type and slow-type muscle myosin-binding-protein C (MyBP-C). Differential expression, conserved domain structure and chromosome assignment. Eur J Biochem 216:661-9 (1993) PMID:8375400
- Ackermann MA and Kontrogianni-Konstantopoulos A. Myosin binding protein-C: a regulator of actomyosin interaction in striated muscle. J Biomed Biotechnol 2011:636403 (2011) doi:10.1155/2011/636403
